Organism: Escherichia coli O157:H7 (strain EC4115 / EHEC)

Member: GTP 3',8-cyclase, gene moaA (ECH74115_0929), UniProt B5YRM0, EC 4.1.99.22
  GTP + AH2 + S-adenosyl-L-methionine = (8S)-3',8-cyclo-7,8-dihydroguanosine 5'-triphosphate + 5'-deoxyadenosine + L-methionine + A + H(+) [RHEA:49576]
  Cofactors: [4Fe-4S] cluster
  Evidence for the pathway: by sequence model
Member: Cyclic pyranopterin monophosphate synthase, gene moaC (ECH74115_0931), UniProt B5YRM2, EC 4.6.1.17
  (8S)-3',8-cyclo-7,8-dihydroguanosine 5'-triphosphate = cyclic pyranopterin phosphate + diphosphate [RHEA:49580]
  Evidence for the pathway: by sequence model

Pathway: molybdopterin biosynthesis (cofactor biosynthesis) in Escherichia coli O157:H7 (strain EC4115 / EHEC).
